Pathway: trehalose biosynthesis
Organism: Escherichia coli O6:H1 (strain CFT073 / ATCC 700928 / UPEC)

Class: Glycan biosynthesis

Member: Trehalose-6-phosphate synthase, gene otsA (c2310), UniProt Q8FGN6, EC 2.4.1.15
  D-glucose 6-phosphate + UDP-alpha-D-glucose = alpha,alpha-trehalose 6-phosphate + UDP + H(+) [RHEA:18889]
  Evidence for the pathway: by similarity
